ITGAD: innate immunity interactions
Curated in InnateDB. Organism: Homo sapiens.

- ITGAD physically interacts with Cyr61 (physical interaction). surface plasmon resonance, PMID 16239428
- ITGAD physically interacts with Plg (physical interaction). surface plasmon resonance, PMID 16239428
- ITGAD physically interacts with SEBOX (physical interaction). surface plasmon resonance, PMID 16239428